Regulator: UCN (urocortin)
Species: Homo sapiens
Database: CollecTRI2
Regulator class: other regulator or complex
Content: signed links from curated resources and from text mining of abstracts (ExTRI2); counts in brackets are statements of an increase or a decrease

Activated targets (1):
- CRHR2 (corticotropin releasing hormone receptor 2): GOA
